MNXR143421: Rhamnosyl transferase

Reaction: dTDP-beta-L-rhamnose + Undecaprenyl diphosphate galactose = Undecaprenyl diphosphate galactose-rhamnose + dTDP
Not balanced or not checked.
Compounds:
- dTDP-beta-L-rhamnose (MNXM1106112; chebi:57510), C16H24N2O15P2, charge -2, SMILES CC1=CN([C@H]2C[C@H](O)[C@@H](COP(=O)([O-])OP(=O)([O-])O[C@H]3O[C@@H](C)[C@H](O)[C@@H](O)[C@H]3O)O2)C(=O)NC1=O
- Undecaprenyl diphosphate galactose (MNXM723012; biggM:udcpg)
- Undecaprenyl diphosphate galactose-rhamnose (MNXM147331; biggM:udcpgr)
- dTDP (MNXM152; chebi:58369), C10H13N2O11P2, charge -3, SMILES CC1=CN([C@H]2C[C@H](O)[C@@H](COP(=O)([O-])OP(=O)([O-])[O-])O2)C(=O)NC1=O

The same reaction in each source database:
- BiGG UDCPRT (Rhamnosyl transferase): DTDP C10H13N2O11P2 + H+ + Undecaprenyl diphosphate galactose-rhamnose = DTDP-L-rhamnose + Undecaprenyl diphosphate galactose
